Regulator: PCDHA2
Type: protein
Organism: Homo sapiens
Identifier: Q9Y5H9
Protein name: Protocadherin alpha-2

Targets:
PCDHA2 up-regulates the activity of ITGB1 by binding. PMID 16697637
PCDHA2 up-regulates the activity of PCDHGA1 by binding. PMID 16697637
PCDHA2 up-regulates the activity of PCDHGA10 by binding. PMID 16697637
PCDHA2 up-regulates the activity of PCDHGA11 by binding. PMID 16697637
PCDHA2 up-regulates the activity of PCDHGA12 by binding. PMID 16697637
PCDHA2 up-regulates the activity of PCDHGA2 by binding. PMID 16697637
PCDHA2 up-regulates the activity of PCDHGA3 by binding. PMID 16697637
PCDHA2 up-regulates the activity of PCDHGA4 by binding. PMID 16697637
PCDHA2 up-regulates the activity of PCDHGA5 by binding. PMID 16697637
PCDHA2 up-regulates the activity of PCDHGA6 by binding. PMID 16697637
PCDHA2 up-regulates the activity of PCDHGA7 by binding. PMID 16697637
PCDHA2 up-regulates the activity of PCDHGA8 by binding. PMID 16697637
PCDHA2 up-regulates the activity of PCDHGA9 by binding. PMID 16697637
PCDHA2 up-regulates the activity of PCDHGB1 by binding. PMID 16697637
PCDHA2 up-regulates the activity of PCDHGB2 by binding. PMID 16697637
PCDHA2 up-regulates the activity of PCDHGB3 by binding. PMID 16697637
PCDHA2 up-regulates the activity of PCDHGB4 by binding. PMID 16697637
PCDHA2 up-regulates the activity of PCDHGB5 by binding. PMID 16697637
PCDHA2 up-regulates the activity of PCDHGB6 by binding. PMID 16697637
PCDHA2 up-regulates the activity of PCDHGB7 by binding. PMID 16697637
PCDHA2 up-regulates the activity of PCDHGC3 by binding. PMID 16697637
PCDHA2 up-regulates the activity of PCDHGC4 by binding. PMID 16697637
PCDHA2 up-regulates the activity of PCDHGC5 by binding. PMID 16697637